QPCT
Organism: Homo sapiens

Complexes listed under this subunit:
- QPCT x2 [PDB; PDB:9fxh, PDB:8xgt, PDB:2zep, PDB:2zen, PDB:2zem, PDB:3pbe, PDB:2zeo, PDB:2afz]